EC 2.8.2.20: protein-tyrosine sulfotransferase (BRENDA) (part 2 of 4)

Mishiro, E.; Liu, M.Y.; Sakakibara, Y.; Suiko, M.; Liu, M.C. Zebrafish tyrosylprotein sulfotransferase: molecular cloning, expression, and functional characterization (2004), Biochem. Cell Biol., 82, 295-303.
Organisms: Danio rerio
Protein: Q6WZB4
Substrates and products: 3'-phosphoadenylyl-sulfate + ATEFEFLDYDFL -> adenosine 3',5'-bisphosphate + ?; 3'-phosphoadenylyl-sulfate + ATEFEYLDYDFL -> adenosine 3',5'-bisphosphate + ?; 3'-phosphoadenylyl-sulfate + ATEYEFLDYDFL -> adenosine 3',5'-bisphosphate + ?; 3'-phosphoadenylyl-sulfate + ATEYEYLDYDFL -> adenosine 3',5'-bisphosphate + ?
Metals and ions: Co2+ (10 mM, stimulates); Mn2+ (20 mM, 2.5fold stimulation)
Inhibitors (-): Ca2+; Cd2+; Cu2+ (10 mM, complete inhibition); Fe2+ (10 mM, complete inhibition); Hg2+ (10 mM, complete inhibition); Pb2+; Zn2+ (10 mM, complete inhibition)
KM: 0.0052 mM for ATEYEFLDYDFL (pH 5.8, 28°C); 0.0085 mM for ATEFEYLDYDFL (pH 5.8, 28°C); 0.0315 mM for ATEFEFLDYDFL (pH 5.8, 28°C); 0.0359 mM for ATEYEYLDYDFL (pH 5.8, 28°C)
Localisation: membrane (type II transmembrane protein)
pH optimum: 5.8
pH range: 5.5-6.5 (pH 5.5: about 95% of maximal activity, pH 6.5: about 55% of maximal activity)
Cloning: expression in COS-7 cells
Names used: TPST; tyrosylprotein sulfotransferase

Kim, T.H.; Hwang, S.B.; Jeong, P.Y.; Lee, J.; Cho, J.W. Requirement of tyrosylprotein sulfotransferase-A for proper cuticle formation in the nematode C. elegans (2005), FEBS Lett., 579, 53-58.
Organisms: Caenorhabditis elegans
Natural substrates and products: 3'-phosphoadenylyl-sulfate + protein tyrosine -> adenosine 3',5'-bisphosphate + protein tyrosine-O-sulfate (TPST-A is involved in the cuticle formation in the nematode. TPST-A RNAi significantly decreases the dityrosine level in the worms, raising the possibility that the sulfation process may be a pre-requisite for the collagen tyrosine cross-linking)
Inhibitors (-): RNAi
Source tissue: hypodermis (mainly expressed in hypodermis, especially in the seam cells)
Names used: TPST-A; tyrosylprotein sulfotransferase-A

Kasinathan, C.; Ramaprasad, P.; Sundaram, P. Identification and characterization of tyrosylprotein sulfotransferase from human saliva (2005), Int. J. Biol. Sci., 1, 141-145.
Organisms: Homo sapiens
Substrates and products: 3'-phosphoadenylylsulfate + acidic amino acid polymer EAY -> adenosine 3',5'-bisphosphate + ? (i.e. poly-EAY or Glu6,Ala3,Tyr1, model substrate)
Metals and ions: Co2+ (20 mM, stimulates); Mg2+ (exhibits around 50% of the stimulation attained with Mn2+); MnCl2 (required, maximal activity at 20 mM)
Inhibitors (-): EDTA
Source tissue: saliva
Subunits: x * 54000, SDS-PAGE
Molecular weight: 54000 Da (x * 54000, SDS-PAGE)
pH optimum: 6.8
Names used: TPST; tyrosylprotein sulfotransferase

Mishiro, E.; Sakakibara, Y.; Liu, M.; Suiko, M. Differential enzymatic characteristics and tissue-specific expression of human TPST-1 and TPST-2 (2006), J. Biochem., 140, 731-737.
Organisms: Homo sapiens
Protein: TPST1 (O60507), TPST2 (O60704) (TPST1 (O60507): TPST-1; isozyme TPST-1; TPST2 (O60704): TPST-2; isozyme TPST-2)
Natural substrates and products: 3'-phosphoadenylyl sulfate + protein tyrosine -> adenosine 3',5'-bisphosphate + protein tyrosine-O-sulfate
Substrates and products: 3'-phosphoadenylyl sulfate + benzyl-Glu-Tyr -> adenosine 3',5'-bisphosphate + benzyl-Glu-Tyr-O-sulfate; 3'-phosphoadenylyl sulfate + protein tyrosine -> adenosine 3',5'-bisphosphate + protein tyrosine-O-sulfate (high activity, isozyme TPST-2); 3'-phosphoadenylyl sulfate + protein tyrosine -> adenosine 3',5'-bisphosphate + protein tyrosine-O-sulfate (low activity, isozyme TPST-1); 3'-phosphoadenylyl sulfate + PSGL-1 -> adenosine 3',5'-bisphosphate + PSGL-1 sulfate; 3'-phosphoadenylyl sulfate + Tyr-Tyr-Tyr -> adenosine 3',5'-bisphosphate + Tyr-Tyr-Tyr-O-sulfate; activity with peptides encompassing tyrosine sulfation sites of chemokine receptors, CCR2, CCR3, CCR5, CCR8, cholecystokinin CCK, and complement C4, overview
Metals and ions: Mg2+ (activates isozyme TPST-2); Mn2+ (activates isozymes TPST-1); no activation of isozyme TPST-1 by Mg2+; no activation of isozyme TPST-2 by Mn2+
KM: 0.0097 mM for PSGL-1 (pH 6.0, 30°C, isozyme TPST-1); 0.0175 mM for Tyr-Tyr-Tyr (pH 6.0, 30°C, isozyme TPST-1); 0.022 mM for Tyr-Tyr-Tyr (pH 6.0, 30°C, isozyme TPST-2); 0.0269 mM for PSGL-1 (pH 6.0, 30°C, isozyme TPST-2); 1.223 mM for benzyl-Glu-Tyr (pH 6.0, 30°C, isozyme TPST-2); 1.297 mM for benzyl-Glu-Tyr (pH 6.0, 30°C, isozyme TPST-1)
Specific activity: 0.0000031 µmol/min/mg (recombinant TPST-1 in HEK-293T cell extract); 0.0000032 µmol/min/mg (recombinant TPST-2 in HEK-293T cell extract)
Localisation: cytosol (TPST-1 displays type II transmembrane topology with a short N-terminal cytoplasmic domain, a single 17-residue transmembrane domain, and a luminal catalytic domain); cytosol (TPST-2 displays type II transmembrane topology with a short N-terminal cytoplasmic domain, a single 17-residue transmembrane domain, and a luminal catalytic domain); membrane (TPST-1 displays type II transmembrane topology with a short N-terminal cytoplasmic domain, a single 17-residue transmembrane domain, and a luminal catalytic domain); membrane (TPST-2 displays type II transmembrane topology with a short N-terminal cytoplasmic domain, a single 17-residue transmembrane domain, and a luminal catalytic domain)
Source tissue: brain (adult and fetal); heart; liver; broad tissue distribution of isozyme TPST-1, overview; broad tissue distribution of isozyme TPST-2, overview; neuron; placenta; prostate gland; salivary gland; spinal cord; testis; thymus; uterus
Post-translational modification: glycoprotein (TPST-1 has two putative N-glycosylation sites); glycoprotein (TPST-2 has two putative N-glycosylation sites)
Subunits: TPST-1 displays type II transmembrane topology with a short N-terminal cytoplasmic domain, a single 17-residue transmembrane domain, and a luminal catalytic domain; TST-2 displays type II transmembrane topology with a short N-terminal cytoplasmic domain, a single 17-residue transmembrane domain, and a luminal catalytic domain
pH optimum: 6 (TPST-2); 6.5 (TPST-1)
Temperature optimum: 30 °C (assay at)
Cloning: expression of isozyme TPST-1 in HEK-293T cells, quantitative real-time PCR expression analysis; expression of isozyme TPST-2 in HEK-293T cells, quantitative real-time PCR expression analysis
Names used: TPST-1; TPST-2; tyrosylprotein sulfotransferase

Hoffhines, A.J.; Damoc, E.; Bridges, K.G.; Leary, J.A.; Moore, K.L. Detection and purification of tyrosine-sulfated proteins using a novel anti-sulfotyrosine monoclonal antibody (2006), J. Biol. Chem., 281, 37877-37887.
Organisms: Mus musculus
Protein: isozyme TPST1; isozyme TPST2
Natural substrates and products: protein tyrosine O-sulfation is a post-translational modification mediated by the Golgi tyrosylprotein sulfotransferase, TPST1, that catalyzes the transfer of sulfate to tyrosine residues in secreted and transmembrane proteins, tyrosine sulfation plays a role in protein-protein interactions, overview; protein tyrosine O-sulfation is a post-translational modification mediated by the Golgi tyrosylprotein sulfotransferase, TPST2, that catalyzes the transfer of sulfate to tyrosine residues in secreted and transmembrane proteins, tyrosine sulfation plays a role in protein-protein interactions, overview
Substrates and products: isozyme Tpst1 shows differences in the macromolecular substrate specificities, overview; isozyme Tpst2 shows differences in the macromolecular substrate specificities, overview
Specific activity: development of a specific detection method using an anti-sulfotyrosine monoclonal antibody, termed PSG2, that binds with high affinity and exquisite specificity to sulfotyrosine residues in peptides and proteins independently of sequence context, overview
Localisation: Golgi apparatus; membrane (TPST1 is a transmembrane enzyme); membrane (TPST2 are transmembrane enzymes)
Variants: generation of Tpst1 and Tpst2 double knock-out mice; generation of Tpst1 and Tpst2 double knock-out mice, certain sperm/epididymal proteins are undersulfated in Tpst2-/- mice
Subunits: epitope mapping
Purification: develoment of an immunoaffinity purification method using anti-sulfotyrosine monoclonal antibody PSG2, recombinantly expressed in CHO cells
Names used: TPST1; TPST2

Borghei, A.; Ouyang, Y.B.; Westmuckett, A.D.; Marcello, M.R.; Landel, C.P.; Evans, J.P.; Moore, K.L. Targeted disruption of tyrosylprotein sulfotransferase-2, an enzyme that catalyzes post-translational protein tyrosine O-sulfation, causes male infertility (2006), J. Biol. Chem., 281, 9423-9431.
Organisms: Mus musculus
Protein: isozymes TPST-1 and TPST-2
Natural substrates and products: TPST-2 catalyzes post-translational protein tyrosine O-sulfation, TPST-2, but not TPST-1, deficiency causes male infertility
Localisation: Golgi membrane
Source tissue: epididymis (cauda); spleen; thymus
Variants: targeted disruption of TPST-2, but not of TPST-1, causes male infertility, the reproductive performance of femal and male mice is reduced in TPST-2-/- mice, Tpst-1-/- males that have normal fertility, while Tpst-2-/- males are infertile, adhesion of Tpst2-/- sperm to the egg plasma membrane is reduced compared with wild type sperm, phenotypes, overview
Cloning: isozymes TPST-1 and TPST-2, genotyping
Names used: tyrosylprotein sulfotransferase-2

Goettsch, S.; Badea, R.A.; Mueller, J.W.; Wotzlaw, C.; Schoelermann, B.; Schulz, L.; Rabiller, M.; Bayer, P.; Hartmann-Fatu, C. Human TPST1 transmembrane domain triggers enzyme dimerisation and localisation to the Golgi compartment (2006), J. Mol. Biol., 361, 436-449.
Organisms: Homo sapiens
Natural substrates and products: 3'-phosphoadenylyl sulfate + protein tyrosine -> adenosine 3',5'-bisphosphate + protein tyrosine-O-sulfate
Localisation: Golgi apparatus (the transmembrane domain of TPST1 is determined to act in targeting and retention of the enzyme to the trans-Golgi compartment); membrane (transmembrane protein)
Post-translational modification: glycoprotein (TPST1 bears N-linked glycosyl residues exclusively at position Asn60 and Asn262)
Variants: consruction of truncation mutants lacking the cytosolic or the transmembrane domain, the first are not affected in their subcellular localization in the Golgi compartment, the latter are mislocated in the cytosol, overview; N262A (site-directed mutagenesis, the N-glycosylation site mutant is less N-glycosylated and has a lower molecular weight compared to the wild-type enzyme); N60A (site-directed mutagenesis, the N-glycosylation site mutant is less N-glycosylated and has a lower molecular weight compared to the wild-type enzyme)
Cloning: expression of TPSt-1 in HeLa cells and COS-7 cells as GFP-tagged protein in the Golgi compartment
Names used: TPST1; tyrosylprotein sulfotransferase

Sasaki, N.; Hosoda, Y.; Nagata, A.; Ding, M.; Cheng, J.M.; Miyamoto, T.; Okano, S.; Asano, A.; Miyoshi, I.; Agui, T. A mutation in Tpst2 encoding tyrosylprotein sulfotransferase causes dwarfism associated with hypothyroidism (2007), Mol. Endocrinol., 21, 1713-1721.
Organisms: Mus musculus
Protein: C57BL/6J and grt mice, two isozymes encoded by genes Tpst1 and Tpst2
Natural substrates and products: 3'-phosphoadenylyl sulfate + protein tyrosine -> adenosine 3',5'-bisphosphate + protein tyrosine-O-sulfate (tyrosine sulfonation of TSHR by TPST is crucial for thyrotropin signaling, overview); 3'-phosphoadenylyl sulfate + TSH receptor -> adenosine 3',5'-bisphosphate + TSH receptor O-sulfate (tyrosine sulfonation of TSHR by TPST2 is crucial for thyrotropin signaling, TPST1 and TPST2 mutant H266Q are incapable of mediating the signal transduction, overview); missense mutation of Tpst2 leads to the autosomal recessive, fetal-onset, severe thyroid hypoplasia phenotype related to TSH hyporesponsiveness in growth-retarded mice, overview
Substrates and products: 3'-phosphoadenylyl sulfate + protein tyrosine -> adenosine 3',5'-bisphosphate + protein tyrosine-O-sulfate; 3'-phosphoadenylyl sulfate + TSH receptor -> adenosine 3',5'-bisphosphate + TSH receptor O-sulfate
Source tissue: fibroblast (primary); isozyme genes Tpst1 and Tpst2 tissue expression analysis; NIH-3T3 cell; thyrocyte; thyroid gland
Variants: H266Q (missense mutation of Tpst2, devoid of activity, in the highly conserved region of the gene leads to the autosomal recessive, fetal-onset, severe thyroid hypoplasia phenotype related to TSH hyporesponsiveness in growth-retarded mice, the mutant enzyme shows unaltered subcellular localization, overview)
Cloning: gene Tpst2, wild-type and mutant enzymes genotyping and genetic mapping, expression of genes Tpst1 and Tpst2 in grt mouse cells, rescue of the phenotype, overview
Names used: TPST; tyrosylprotein sulfotransferase

Kasinathan, C.; Jean, S.; Manowitz, P. Tyrosine sulfation of arylsulfatase A and its peptide (2006), Protein Pept. Lett., 13, 357-361.
Organisms: Homo sapiens
Natural substrates and products: 3'-phosphoadenylyl sulfate + statherin -> adenosine 3',5'-bisphosphate + statherin O-sulfate (TPST is responsible for the sulfation of a variety of secretory and membrane proteins, e.g. of the salivary secretory protein, statherin)
Substrates and products: 3'-phosphoadenylyl sulfate + poly-Glu6Ala3Tyr1 peptide -> adenosine 3',5'-bisphosphate + poly-Glu6Ala3Tyrsulfate peptide; 3'-phosphoadenylyl sulfate + statherin -> adenosine 3',5'-bisphosphate + statherin O-sulfate (determination of sulfation on a tyrosyl residue, probably in the sequence E-Q-P-L-Y, residues 26-30)
Metals and ions: Mn2+ (activates, optimal at 20 mM, not essential)
KM: 0.04 mM for statherin (pH 6.5, 37°C)
Source tissue: saliva; submandibular gland
pH optimum: 6.5
Temperature optimum: 37 °C (assay at)
Names used: TPST; tyrosylprotein sulfotransferase

Seibert, C.; Veldkamp, C.T.; Peterson, F.C.; Chait, B.T.; Volkman, B.F.; Sakmar, T.P. Sequential tyrosine sulfation of CXCR4 by tyrosylprotein sulfotransferases (2008), Biochemistry, 47, 11251-11262.
Organisms: Homo sapiens
Protein: TPST1 (O60507), TPST2 (O60704)
Natural substrates and products: 3'-phosphoadenylyl sulfate + CXC-chemokine receptor 4 -> adenosine 3',5'-bisphosphate + ? (CXCR4 signaling is indispensable for embryonic development); 3'-phosphoadenylyl sulfate + protein tyrosine -> adenosine 3',5'-bisphosphate + protein tyrosine-O-sulfate
Substrates and products: 3'-phosphoadenylyl sulfate + CXC-chemokine receptor 4 -> adenosine 3',5'-bisphosphate + ? (CXCR4); 3'-phosphoadenylyl sulfate + CXCR4 1-38 -> adenosine 3',5'-bisphosphate + ? (CC-chemokine receptor 4 peptide, amino acids 1-38; product: the enzyme has a strong site preference for sulfation of Tyr-21 over Tyr-7 and Tyr-12, sulfation of Tyr-21 is required for high-affinity interaction with stromal cell-derived factor-1 (SDF-1alpha)); 3'-phosphoadenylyl sulfate + QATEYEYLDYDFLPE-NH2 -> adenosine 3',5'-bisphosphate + ? (P-selectin glycoprotein ligand-1, amino acids 1-15)
Cloning: expression in HEK-293T cells
Purification: anti-protein C immunoaffinity chromatography
Names used: TPST-1; TPST-2; tyrosylprotein sulfotransferase

Nishimura, M.; Naito, S. Tissue-specific mRNA expression profiles of human carbohydrate sulfotransferase and tyrosylprotein sulfotransferase (2007), Biol. Pharm. Bull., 30, 821-825.
Organisms: Homo sapiens
Protein: TPST1 (O60507) (TPST1 (O60507): TPST-1)
Natural substrates and products: 3'-phosphoadenylyl sulfate + protein tyrosine -> adenosine 3',5'-bisphosphate + protein tyrosine-O-sulfate
Source tissue: adrenal gland; bone marrow; brain; colon; heart; kidney; leukocyte (peripheral leukocyte); liver; lung; mRNA expression profile of the sulfotransferase in 23 different human tissues; pancreas; pancreas (highest expression of TPST-2 mRNA); placenta; prostate; salivary gland; skeletal muscle; small intestine; spinal cord; spleen; stomach; testis; testis (highest expression of TPST-1 mRNA); thymus; thyroid gland; trachea; uterus
Names used: TPST; TPST-1; TPST-2; tyrosylprotein sulfotransferase; tyrosylprotein sulfotransferase 1; tyrosylprotein sulfotransferase 2

Danan, L.M.; Yu, Z.; Hoffhines, A.J.; Moore, K.L.; Leary, J.A. Mass spectrometric kinetic analysis of human tyrosylprotein sulfotransferase-1 and -2 (2008), J. Am. Soc. Mass Spectrom., 19, 1459-1466.
Organisms: Homo sapiens
Protein: TPST1 (O60507), TPST2 (O60704)
Natural substrates and products: 3'-phosphoadenylyl sulfate + protein tyrosine -> adenosine 3',5'-bisphosphate + protein tyrosine-O-sulfate
Substrates and products: 3'-phosphoadenylyl sulfate + protein tyrosine -> adenosine 3',5'-bisphosphate + protein tyrosine-O-sulfate (CC-chemokine receptor 8 nonapeptide, sY15CCR8 I20G mutant); 3'-phosphoadenylyl sulfate + VTDsYYsYPDI -> adenosine 3',5'-bisphosphate + VTDsYsYsYPDI (CC-chemokine receptor 8 nonapeptide, sY15CCR8); 3'-phosphoadenylyl sulfate + VTDsYYYPDG -> adenosine 3',5'-bisphosphate + VTDsYYsYPDI (CC-chemokine receptor 8 nonapeptide, sY15sY17CCR8); 3'-phosphoadenylyl sulfate + VTDsYYYPDI -> adenosine 3',5'-bisphosphate + VTDsYYsYPDI (CC-chemokine receptor 8 nonapeptide, amino acids 12-20); 3'-phosphoadenylyl sulfate + VTDYYYPDI -> adenosine 3',5'-bisphosphate + VTDsYYYPDI (non CC-chemokine receptor 8)
KM: 0.5 mM for 3'-phosphoadenylyl sulfate (monosulfation of non CCR8); 0.54 mM for 3'-phosphoadenylyl sulfate (monosulfation of non CCR8, mixture of TPST-1 and TPST-2 1:1); 0.59 mM for 3'-phosphoadenylyl sulfate (monosulfation of non CCR8); 2-3 mM for VTDsYYsYPDI (disulfation of sY15CCR8); 17 mM for VTDsYYsYPDI (disulfation of sY15CCR8, mixture of TPST-1 and TPST-2 1:1); 21 mM for VTDsYYsYPDI (disulfation of sY15CCR8); 75 mM for VTDYYYPDI (monosulfation of non CCR8, mixture of TPST-1 and TPST-2 1:1); 99 mM for VTDYYYPDI (monosulfation of non CCR8); 120 mM for VTDYYYPDI (monosulfation of non CCR8)
Localisation: Golgi apparatus (trans-Golgi network)
Names used: TPST-1; TPST-2; tyrosylprotein sulfotransferase-1; tyrosylprotein sulfotransferase-2

Yu, Y.; Hoffhines, A.J.; Moore, K.L.; Leary, J.A. Determination of the sites of tyrosine O-sulfation in peptides and proteins (2007), Nat. Methods, 4, 583-588.
Organisms: Homo sapiens
Protein: TPST1 (O60507), TPST2 (O60704)
Natural substrates and products: 3'-phosphoadenylyl sulfate + protein tyrosine -> adenosine 3',5'-bisphosphate + protein tyrosine-O-sulfate (tyrosine O-sulfation is a key post-translational modification that regulates protein-protein interactions in extracellular space)
Substrates and products: 3'-phosphoadenylyl sulfate + EDYDTTTEFDsYGD -> adenosine 3',5'-bisphosphate + EDsYDTTTEFDsYGD (G protein-coupled receptor, human chemokine receptor 1, amino acids 8-20); 3'-phosphoadenylyl sulfate + EDYDTTTEFDYGD -> adenosine 3',5'-bisphosphate + EDYDTTTEFDsYGD (G protein-coupled receptor human chemokine receptor 1, amino acids 8-20); 3'-phosphoadenylyl sulfate + ENYSYDLDYYS -> adenosine 3',5'-bisphosphate + ENsYSsYDLDsYsYS (G protein-coupled receptor human gpr1, amino acids 13-23, sulfation order: first Tyr21, second Tyr22, third Tyr15 or 17, fourth Tyr 15 or 17); 3'-phosphoadenylyl sulfate + protein tyrosine -> adenosine 3',5'-bisphosphate + protein tyrosine-O-sulfate; 3'-phosphoadenylyl sulfate + QATEYEYLDYDFLPE -> adenosine 3',5'-bisphosphate + QATEsYEsYLDsYDFLPE (human PSGL-1, amino acids 42-56, sulfation order: first Tyr51, second Tyr46 or 48, third Tyr46 or 48); 3'-phosphoadenylyl sulfate + SYGDEYPDYLD -> adenosine 3',5'-bisphosphate + SsYGDEsYPDsYLD (G protein-coupled receptor human dez, amino acids 13-23, sulfation order: first Tyr21, second Tyr18, third Tyr14); 3'-phosphoadenylyl sulfate + TTFFDsYDYGA -> adenosine 3',5'-bisphosphate + TTFFDsYDsYGA (G protein-coupled receptor, human chemokine receptor 2, amino acids 21-30); 3'-phosphoadenylyl sulfate + TTFFDYDsYGA -> adenosine 3',5'-bisphosphate + TTFFDsYDsYGA (G protein-coupled receptor, human chemokine receptor 2, amino acids 21-30); 3'-phosphoadenylyl sulfate + TTFFDYDYGA -> adenosine 3',5'-bisphosphate + TTFFDsYDYGA (G protein-coupled receptor, human chemokine receptor 2, amino acids 21-30); 3'-phosphoadenylyl sulfate + TTFFDYDYGA -> adenosine 3',5'-bisphosphate + TTFFDYDsYGA (G protein-coupled receptor, human chemokine receptor 2, amino acids 21-30); 3'-phosphoadenylyl sulfate + vitronectin peptide -> adenosine 3',5'-bisphosphate + vitronectin-O-sulfate (amino acids 75-91, Y(SO3H)TVY(SO3H)DDGEEKNDATVHE); 3'-phosphoadenylyl sulfate + VTDsYsYYPDI -> adenosine 3',5'-bisphosphate + VTDsYsYsYPDI (Tyr16-sulfated G protein-coupled receptor CCR8, amino acids 12-20); 3'-phosphoadenylyl sulfate + VTDYsYYPDI -> adenosine 3',5'-bisphosphate + VTDsYsYYPDI (Tyr16-sulfated G protein-coupled receptor CCR8, amino acids 12-20); 3'-phosphoadenylyl sulfate + VTDYYsYPDI -> adenosine 3',5'-bisphosphate + VTDsYYsYPDI (both isoenzymes sequentially sulfate the CCR8 peptide such that Tyr15 is sulfated first followed by Tyr17 sulfation); 3'-phosphoadenylyl sulfate + VTDYYYPDI -> adenosine 3',5'-bisphosphate + VTDYYsYPDI (a peptide modeled on the N-terminal extracellular domain of human CCR8, amino acids 12-20)
Localisation: trans-Golgi network (in the trans-Golgi network the TPST is anchored to the membrane with its catalytic domain luminally oriented)
Names used: TPST; TPST-1; TPST-2; tyrosylprotein sulfotransferase

Ronai, Z.; Witt, H.; Rickards, O.; Destro-Bisol, G.; Bradbury, A.R.; Sahin-Toth, M. A common African polymorphism abolishes tyrosine sulfation of human anionic trypsinogen (PRSS2) (2009), Biochem. J., 418, 155-161.
Organisms: Homo sapiens
Protein: TPST2 (O60704)
Natural substrates and products: 3'-phosphoadenylyl sulfate + trypsinogen tyrosine -> adenosine 3',5'-bisphosphate + trypsinogen tyrosine O-sulfate (sulfation of Tyr154 with Asp as important determinant. Mutation D153N, a naturally occuring polymorphisms in African population, results in a complete loss of trypsinogen sulfation, while mutation of Gly151 and Pro155 of the trypsinogen has no effect on enzyme activity. Genotyping of different populations for the substrate polymorphism, overview)
Substrates and products: 3'-phosphoadenylyl sulfate + human anionic trypsinogen tyrosine -> adenosine 3',5'-bisphosphate + trypsinogen tyrosine O-sulfate (i.e. serine protease 2, sulfation of Tyr154 facilitated by a unique sequence context which is characteristically found in primate trypsinogens)
Localisation: Golgi apparatus
Names used: TPST; tyrosylprotein sulfotransferase

Jen, C.H.; Moore, K.L.; Leary, J.A. Pattern and temporal sequence of sulfation of CCR5 N-terminal peptides by tyrosylprotein sulfotransferase-2: an assessment of the effects of N-terminal residues (2009), Biochemistry, 48, 5332-5338.
Organisms: Homo sapiens
Substrates and products: 3'-phosphoadenylyl sulfate + CCR5 1-18 peptide -> adenosine 3',5'-bisphosphate + sulfated CCR5 1-18peptide (substrate is a synthetic human CCR5 peptide MDYQVSSPIYDINYYTSE-NH2. Sulfation pattern: Tyr3 is sulfated first, followed by Tyr14 or Tyr15, and finally Tyr10); 3'-phosphoadenylyl sulfate + CCR5 2-18 peptide -> adenosine 3',5'-bisphosphate + sulfated CCR5 2-18peptide (substrate is a synthetic human CCR5 peptide DYQVSSPIYDINYYTSE-NH2. Sulfation pattern: Tyr14 and Tyr15 are sulfated first, followed by Tyr10, with Tyr3 sulfated last); 3'-phosphoadenylyl sulfate + CCR8 1-17 M1A peptide -> adenosine 3',5'-bisphosphate + sulfated CCR8 1-17 M1A peptide (substrate is a synthetic modified mouse CCR8 peptide ADYTMEPNVTMTDYYPD-NH2. Sulfation pattern: Tyr3 is sulfated first, followed by Tyr14, with Tyr15 last); 3'-phosphoadenylyl sulfate + CCR8 2-17 M1A peptide -> adenosine 3',5'-bisphosphate + sulfated CCR8 2-17 M1A peptide (substrate is a synthetic modified mouse CCR8 peptide DYTMEPNVTMTDYYPD-NH2. Sulfation pattern: Tyr14 is sulfated first, followed by Tyr3 and Tyr15)
pH optimum: 7.2 (assay at)
Temperature optimum: 22 °C (assay at room temperature)
Names used: TPST-2; tyrosylprotein sulfotransferase-2

Mhidia, R.; Vallin, A.; Ollivier, N.; Blanpain, A.; Shi, G.; Christiano, R.; Johannes, L.; Melnyk, O. Synthesis of peptide-protein conjugates using N-succinimidyl carbamate chemistry (2010), Bioconjug. Chem., 21, 219-228.
Organisms: Homo sapiens
Substrates and products: 3'-phosphoadenylyl sulfate + Ac-YLFSVHWPPLNK(COOSu)A-OH -> adenosine 3',5'-bisphosphate + Ac-Y(O-sulfate)LFSVHWPPLNK(COOSu)A-OH (an N-succinimidyl carbamate modified peptide substrate); 3'-phosphoadenylyl sulfate + Ac-YLFSVHWPPLNKA-OH -> adenosine 3',5'-bisphosphate + Ac-Y(O-sulfate)LFSVHWPPLNKA-OH; 3'-phosphoadenylyl sulfate + EEPEYGE -> adenosine 3',5'-bisphosphate + EEPEY(O-sulfate)GE
Localisation: Golgi apparatus
Variants: conjugation of protein, e.g. the receptor-binding nontoxic B-subunit of Shiga toxin, with N-carbamoyl-succinate-modified peptides, method overview
Application: molecular biology (conjugation of proteins with N-carbamoyl-succinate-modified peptides is an appropriate tool in research, for instance, in the development of vaccines and drugs or for studying biological mechanisms)
Names used: tyrosylprotein sulfotransferase

Kanan, Y.; Hoffhines, A.; Rauhauser, A.; Murray, A.; Al-Ubaidi, M.R. Protein tyrosine-O-sulfation in the retina (2009), Exp. Eye Res., 89, 559-567.
Organisms: Homo sapiens, Mus musculus
Protein: isozymes TPST-1 and TPST-2 [Homo sapiens, Mus musculus]
Natural substrates and products: 3'-phosphoadenylyl sulfate + protein tyrosine -> adenosine 3',5'-bisphosphate + protein tyrosine O-sulfate (sulfation of protein in the retina, identification of protein substrates, sulfation pattern, overview) [Mus musculus, Homo sapiens]
Substrates and products: 3'-phosphoadenylyl sulfate + protein tyrosine -> adenosine 3',5'-bisphosphate + protein tyrosine O-sulfate [Mus musculus, Homo sapiens]
Function: metabolism (the two independent TPSTs catalyze the tyrosine-O-sulfation, a post-translational modification) [Mus musculus, Homo sapiens]; physiological function (retinal tyrosine O-sulfation is a highly conserved, post-translational modification) [Mus musculus, Homo sapiens]
Source tissue: MCF-7 cell (breast cancer cell line, isozyme TPST-2) [Homo sapiens]; retina (isozymes TPST-1 and TPST-2) [Mus musculus, Homo sapiens]
Names used: TPST [Mus musculus, Homo sapiens]; tyrosylprotein sulfotransferase [Mus musculus, Homo sapiens]

Westmuckett, A.D.; Hoffhines, A.J.; Borghei, A.; Moore, K.L. Early postnatal pulmonary failure and primary hypothyroidism in mice with combined TPST-1 and TPST-2 deficiency (2008), Gen. Comp. Endocrinol., 156, 145-153.
Organisms: Mus musculus
Protein: isozymes TPST-1 and TPST-2
Natural substrates and products: 3'-phosphoadenylyl sulfate + protein tyrosine -> adenosine 3',5'-bisphosphate + protein tyrosine O-sulfate
Function: physiological function (tyrosine sulfation is required for normal pulmonary function at birth, and isozyme TPST-2 is required for normal thyroid gland function)
Variants: isozymes TPST-1 and TPSt-2, generation of single and double knockout mice. Double knockout mice completely lack the ability to sulfate peptidyltyrosine, Tpst2-/- mice show primary hypothyroidism, but that Tpst1-/- mice are euthyroid, phenotypes, overview
Cloning: isozymes TPST-1 and TPSt-2, geno- and phenotyping of wild-types and mutants

Hoffhines, A.J.; Jen, C.H.; Leary, J.A.; Moore, K.L. Tyrosylprotein sulfotransferase-2 expression is required for sulfation of RNase 9 and Mfge8 in vivo (2009), J. Biol. Chem., 284, 3096-3105.
Organisms: Mus musculus
Protein: male mice, isozymes TPST-1 and TPST-2
Natural substrates and products: 3'-phosphoadenylyl sulfate + Mfge8 protein tyrosine -> adenosine 3',5'-bisphosphate + Mfge8 protein tyrosine O-sulfate (the long isoform of Mfge8, substrate of isozyme TPST-2, not isozyme TPST-1, mutational analysis, overview); 3'-phosphoadenylyl sulfate + RNase 9 protein tyrosine -> adenosine 3',5'-bisphosphate + RNase 9 protein tyrosine O-sulfate (substrate of isozyme TPST-2, not isozyme TPST-1, mutational analysis, overview)
Substrates and products: 3'-phosphoadenylyl sulfate + Mfge8 protein tyrosine -> adenosine 3',5'-bisphosphate + Mfge8 protein tyrosine O-sulfate (Mfge8 is expressed on mouse sperm, and recombinantly in Escherichia coli strain BL21(DE3) as His-tagged protein); 3'-phosphoadenylyl sulfate + RNase 9 protein tyrosine -> adenosine 3',5'-bisphosphate + RNase 9 protein tyrosine O-sulfate (RNase 9 is a catalytically inactive RNase A family member of unknown function and is expressed only in the epididymis after onset of sexual maturity)
Names used: TPST-1; TPST-2; tyrosylprotein sulfotransferase-1; tyrosylprotein sulfotransferase-2

Hosoda, Y.; Sasaki, N.; Agui, T. Female infertility in grt mice is caused by thyroid hormone deficiency, not by insufficient TPST2 activity in the reproductive organs (2008), J. Vet. Med. Sci., 70, 1043-1049.
Organisms: Mus musculus
Protein: wild-type DW/J mice and mutant grt mice
Natural substrates and products: 3'-phosphoadenylyl sulfate + protein tyrosine -> adenosine 3',5'-bisphosphate + protein tyrosine O-sulfate
Function: malfunction (deficiency in the enzymatic activity of isozyme TPST2 causes growth-retardation in mice, autosomal recessive hypothyroidism, and lifelong female infertility. The isozyme deficiency is also involved in severe thyroid hypogenesis and consequent dwarfism, due to the impairment of the tyrosine sulfation of thyroid-stimulating hormone receptor by mutant TPST2)
Localisation: Golgi apparatus
Source tissue: kidney; liver (high TPST-2 expression level); lung (low TPST-2 expression level); the expression of TPST2 protein in various tissues of wild-type DW/J mice; ovary; testis; thyroid gland
Variants: generation of isozyme TPST-2 deficient growth-retarded mutant mice, phenotype, overview
Cloning: isozyme TPST-2, expression analysis
Names used: TPST2; tyrosylprotein sulfotransferase-2

Stone, M.J.; Chuang, S.; Hou, X.; Shoham, M.; Zhu, J.Z. Tyrosine sulfation: an increasingly recognised post-translational modification of secreted proteins (2009), N. Biotechnol., 25, 299-317.
Organisms: Bos taurus, Drosophila melanogaster, Homo sapiens, Mus musculus, Rattus norvegicus
Reaction and mechanism: 3'-phosphoadenylyl sulfate + protein tyrosine = adenosine 3',5'-bisphosphate + protein tyrosine-O-sulfate enzymatic mechanism and structure-function relationships, overview. The catalytic mechanism follows the sequential steps: binding of PAPS, binding of the target protein, sulfate transfer, release of the sulfated target and release of 3',5'-ADP [Homo sapiens]
Natural substrates and products: 3'-phosphoadenylyl sulfate + C3aR tyrosine; comment, then products: C3a-anaphylatoxin chemotactic receptor,C3aR. Sulfation sequence motif is HNRCGY174KFGLSSSLDY184PDFY188 GDPLEQGFQDY317Y318NLGQF adenosine 3',5'-bisphosphate + C3aR tyrosine O-sulfate [Homo sapiens]; 3'-phosphoadenylyl sulfate + C5aR tyrosine; comment, then products: C5a-anaphylatoxin chemotactic receptor. Sulfation sequence motif is TTPDY11GHY14DDKDTLD adenosine 3',5'-bisphosphate + C5aR tyrosine O-sulfate [Homo sapiens]; 3'-phosphoadenylyl sulfate + CC receptor tyrosine -> adenosine 3',5'-bisphosphate + CC receptor tyrosine O-sulfate [Homo sapiens]; 3'-phosphoadenylyl sulfate + CX3CR1 tyrosine; comment, then products: a cytokine receptor for CXCL10/IP-10 and CXCL11/I-TAC, contains two potential tyrosine sulfation sites within the sequence ENFSSSY27DY29GENESDS adenosine 3',5'-bisphosphate + CX3CR1 tyrosine O-sulfate [Homo sapiens]; 3'-phosphoadenylyl sulfate + FSHR tyrosine; comment, then products: follicle-stimulating hormone receptor, FSHR. Sulfation sequence motif is F-D/E-Y335 adenosine 3',5'-bisphosphate + FSHR tyrosine O-sulfate [Homo sapiens]; 3'-phosphoadenylyl sulfate + LHR/CGR tyrosine; comment, then products: luteinising hormone receptor, LHR/chorionic gonadotropin receptor, CGR. Sulfation sequence motif is Y385-D/E-Y adenosine 3',5'-bisphosphate + LHR/CGR tyrosine O-sulfate [Homo sapiens]; 3'-phosphoadenylyl sulfate + P-selectin glycoprotein ligand-1 tyrosine; comment, then products: sulfoTyr plays a functional role is P-selectin glycoprotein ligand-1, which is involved in leukocyte-mediated inflammation adenosine 3',5'-bisphosphate + P-selectin glycoprotein ligand-1 tyrosine O-sulfate [Homo sapiens]; 3'-phosphoadenylyl sulfate + protein tyrosine -> adenosine 3',5'-bisphosphate + protein tyrosine O-sulfate [Drosophila melanogaster, Mus musculus, Homo sapiens, Rattus norvegicus, Bos taurus]; 3'-phosphoadenylyl sulfate + S1P1R tyrosine; comment, then products: type 1 Sphingosine 1-phosphate receptor, S1P1R. Sulfation sequence motif is D-Y19-V/G/-N-Y22-D adenosine 3',5'-bisphosphate + S1P1R tyrosine O-sulfate [Homo sapiens]; 3'-phosphoadenylyl sulfate + TSHR tyrosine; comment, then products: thyroid-stimulating hormone receptor, TSHR. Sulfation sequence motif is Y385-D/E-Y adenosine 3',5'-bisphosphate + TSHR tyrosine O-sulfate [Homo sapiens]; additional information; comment, then products: sulfation patterns, overview (not stated) [Homo sapiens]
Substrates and products: 3'-phosphoadenylyl sulfate + C3aR tyrosine C3a-anaphylatoxin chemotactic receptor,C3aR. Sulfation sequence motif is HNRCGY174KFGLSSSLDY184PDFY188 GDPLEQGFQDY317Y318NLGQF; products: adenosine 3',5'-bisphosphate + C3aR tyrosine O-sulfate [Homo sapiens]; 3'-phosphoadenylyl sulfate + C5aR tyrosine C5a-anaphylatoxin chemotactic receptor. Sulfation sequence motif is TTPDY11GHY14DDKDTLD; products: adenosine 3',5'-bisphosphate + C5aR tyrosine O-sulfate [Homo sapiens]; 3'-phosphoadenylyl sulfate + CC receptor tyrosine -> adenosine 3',5'-bisphosphate + CC receptor tyrosine O-sulfate [Homo sapiens]; 3'-phosphoadenylyl sulfate + CCR8 1-17 M1A peptide substrate is a synthetic modified mouse CCR8 peptide ADYTMEPNVTMTDYYPD-NH2. Sulfation pattern: Tyr3 is sulfated first, followed by Tyr14, with Tyr15 last; products: adenosine 3',5'-bisphosphate + sulfated CCR8 1-17 M1A peptide [Mus musculus]; 3'-phosphoadenylyl sulfate + CCR8 2-17 M1A peptide substrate is a synthetic modified mouse CCR8 peptide DYTMEPNVTMTDYYPD-NH2. Sulfation pattern: Tyr14 is sulfated first, followed by Tyr3 and Tyr15; products: adenosine 3',5'-bisphosphate + sulfated CCR8 2-17 M1A peptide [Mus musculus]; 3'-phosphoadenylyl sulfate + CX3CR1 tyrosine a cytokine receptor for CXCL10/IP-10 and CXCL11/I-TAC, contains two potential tyrosine sulfation sites within the sequence ENFSSSY27DY29GENESDS; products: adenosine 3',5'-bisphosphate + CX3CR1 tyrosine O-sulfate [Homo sapiens]; 3'-phosphoadenylyl sulfate + CX3CR1 tyrosine a cytokine receptor for CXCL10/IP-10 and CXCL11/I-TAC, contains two potential tyrosine sulfation sites within the sequence ENFSSSY27DY29GENESDS. Determination of sulfation sites by mutational analyis, overview. CX3CR1 has one known chemokine ligand, fractalkine and two tyrosine residues in its N-terminal region, Tyr14 and Tyr22; products: adenosine 3',5'-bisphosphate + CX3CR1 tyrosine O-sulfate [Homo sapiens]; 3'-phosphoadenylyl sulfate + CXCR4 peptide tyrosine a cytokine receptor peptide fragment; products: adenosine 3',5'-bisphosphate + CXCR4 peptide tyrosine O-sulfate [Homo sapiens]; 3'-phosphoadenylyl sulfate + FSHR tyrosine follicle-stimulating hormone receptor, FSHR. Sulfation sequence motif is F-D/E-Y335; products: adenosine 3',5'-bisphosphate + FSHR tyrosine O-sulfate [Homo sapiens]; 3'-phosphoadenylyl sulfate + LHR/CGR tyrosine luteinising hormone receptor, LHR/chorionic gonadotropin receptor, CGR. Sulfation sequence motif is Y385-D/E-Y; products: adenosine 3',5'-bisphosphate + LHR/CGR tyrosine O-sulfate [Homo sapiens]; 3'-phosphoadenylyl sulfate + P-selectin glycoprotein ligand-1 tyrosine sulfoTyr plays a functional role is P-selectin glycoprotein ligand-1, which is involved in leukocyte-mediated inflammation; products: adenosine 3',5'-bisphosphate + P-selectin glycoprotein ligand-1 tyrosine O-sulfate [Homo sapiens]; 3'-phosphoadenylyl sulfate + P-selectin glycoprotein ligand-1 tyrosine tyrosine sulfation of the amino-terminal region, structural basis of sulfotyrosine recognition, overview; products: adenosine 3',5'-bisphosphate + P-selectin glycoprotein ligand-1 tyrosine O-sulfate [Homo sapiens]; 3'-phosphoadenylyl sulfate + protein tyrosine -> adenosine 3',5'-bisphosphate + protein tyrosine O-sulfate [Drosophila melanogaster, Mus musculus, Homo sapiens, Rattus norvegicus, Bos taurus]; 3'-phosphoadenylyl sulfate + S1P1R tyrosine type 1 Sphingosine 1-phosphate receptor, S1P1R. Sulfation sequence motif is D-Y19-V/G/-N-Y22-D; products: adenosine 3',5'-bisphosphate + S1P1R tyrosine O-sulfate [Homo sapiens]; 3'-phosphoadenylyl sulfate + TSHR tyrosine thyroid-stimulating hormone receptor, TSHR. Sulfation sequence motif is Y385-D/E-Y; products: adenosine 3',5'-bisphosphate + TSHR tyrosine O-sulfate [Homo sapiens]; sulfation patterns, overview; products: (not stated) [Homo sapiens]; enzyme activity with CCR receptors, overview; products: (not stated) [Homo sapiens]
Activators (+): Mg2+ strongly stimulates isozyme TPST-2, but not TPST-1 [Homo sapiens]; Mn2+ strong activation of both isozymes [Homo sapiens]
Inhibitors (-): Ca2+ inhibits both isozymes [Homo sapiens]
Function: physiological function post-translational sulfation of tyrosine residues occurs in numerous secreted and integral membrane proteins and, in many cases, plays a crucial role in controlling the interactions of these proteins with physiological binding partners as well as invading pathogens [Drosophila melanogaster, Mus musculus, Rattus norvegicus, Bos taurus]; physiological function post-translational sulfation of tyrosine residues occurs in numerous secreted and integral membrane proteins and, in many cases, plays a crucial role in controlling the interactions of these proteins with physiological binding partners as well as invading pathogens, physiological functions of protein sulfations, overview [Homo sapiens]
Localisation: Golgi membrane [Drosophila melanogaster, Mus musculus, Rattus norvegicus, Bos taurus]; Golgi membrane type II transmembrane isozymes [Homo sapiens]